Relations of Homo sapiens ZNF175 in Comparative Toxicogenomics Database, through Pathway Commons

ZNF175 is affected by atrazine [PMID 22378314]; copper(II) oxide [PMID 22077320]; doxorubicin [PMID 29803840]; ethyl methanesulfonate [PMID 23649840]; lead(0) [PMID 37386098]; methyl methanesulfonate [PMID 23649840]; paracetamol [PMID 26690555]; sunitinib [PMID 31533062]; temozolomide [PMID 31758290]; urethane [PMID 28818685]; valproic acid [PMID 23179753, 28001369]; vorinostat [PMID 27188386].